Damage sensors and their functional complexes in response to DNA double-strand breaks
DNA damage response signaling pathways and targets for radiotherapy sensitization in cancer. Rui-Xue Huang, et al. Signal Transduct Target Ther. 2020;5:60. PMC7192953, F3

Damage sensors and their functional complexes in response to DNA double-strand breaks. (1) Upon DSB occurrence, the core histone protein variant H2AX is instantaneously phosphorylated on its S139 position to form γH2AX foci, which can be detected at the DSB site. γH2AX provides a platform to recruit DDR proteins, such as 53BP1, MDC1, and ATM, to DSBs to initiate DDR signal transduction. (2) DNA-dependent protein kinase (DNA-PK), composed of Ku70, Ku80, and the catalytic subunit DNA-PKcs, is a classical DSB-sensing and -binding complex. DSB binding by DNA-PK protects the broken DNA end from degradation by endogenous nucleases; on the other hand, it recruits and activates the downstream components in the NHEJ pathway of DSB repair. (3) BRCA1 and BRCA2 are key proteins involved in DSB binding and initiating the HR pathway and later repair processing. BRCA2 directly recruits RAD51 to sites of DNA damage through interaction with conserved BRCT motifs to stabilize the RAD51 nucleoprotein filament on the ssDNA end of DSBs. Following end resection of the DSBs, BRCA1 activates RAD51 to promote gene conversion of homologous recombination. (4) The MRN complex (Mre11-Rad50-Nbs1) is the primary sensor of DSBs and localizes to damage sites to initiate end resection and HR processing. The MRN complex also promotes the recruitment and activation of ATM and PARP-1. PARP-1 produces poly(ADP-ribose) polymers and extends DNA damage signaling

Possible Homo sapiens genes, matched automatically to the figure's text: RAD51, ATM, RRAD, RAD50, BRCA2, XRCC6, XRCC5, TP53BP1, NLRP2, BRCA1, MRE11, PRKDC, PARP1, DDR1, DDR2
